RHEA:82071: L-glutaminyl-tRNA(Gln) + acetyl-CoA = N-acetyl-L-glutaminyl-tRNA(Gln) + CoA + H(+)

Participants:
- L-glutaminyl-tRNA(Gln): GENERIC:9681; reactive part 3'-(L-glutaminyl)adenylyl group (CHEBI:78521)
- acetyl-CoA [acetyl-CoA(4−)]: CHEBI:57288; formula C23H34N7O17P3S, charge -4; SMILES CC(=O)SCCNC(=O)CCNC(=O)[C@H](O)C(C)(C)COP(=O)([O-])OP(=O)([O-])OC[C@H]1O[C@@H](n2cnc3c(N)ncnc32)[C@H](O)[C@@H]1OP(=O)([O-])[O-]
- N-acetyl-L-glutaminyl-tRNA(Gln): GENERIC:19805; reactive part 3'-(N-acetyl-L-glutaminyl)adenylyl residue (CHEBI:232071)
- CoA [coenzyme A(4−)]: CHEBI:57287; formula C21H32N7O16P3S, charge -4; SMILES CC(C)(COP(=O)([O-])OP(=O)([O-])OC[C@H]1O[C@@H](n2cnc3c(N)ncnc32)[C@H](O)[C@@H]1OP(=O)([O-])[O-])[C@@H](O)C(=O)NCCC(=O)NCCS
- H(+) [hydron]: CHEBI:15378; formula H, charge 1; SMILES [H+]
Reaction SMILES (left to right): *P(=O)([O-])OC[C@H]1O[C@@H](N2C=NC3=C2N=CN=C3N)[C@H](O)[C@@H]1OC(=O)[C@@H]([NH3+])CCC(N)=O.CC(=O)SCCNC(=O)CCNC(=O)[C@H](O)C(C)(C)COP(=O)([O-])OP(=O)([O-])OC[C@H]1O[C@@H](N2C=NC3=C2N=CN=C3N)[C@H](O)[C@@H]1OP(=O)([O-])[O-]>>*P(=O)([O-])OC[C@H]1O[C@@H](N2C=NC3=C2N=CN=C3N)[C@H](O)[C@@H]1OC(=O)[C@H](CCC(N)=O)NC(C)=O.CC(C)(COP(=O)([O-])OP(=O)([O-])OC[C@H]1O[C@@H](N2C=NC3=C2N=CN=C3N)[C@H](O)[C@@H]1OP(=O)([O-])[O-])[C@@H](O)C(=O)NCCC(=O)NCCS.[H+]
Status: approved, chemically balanced.
Specific form of: L-alpha-aminoacyl-tRNA + acetyl-CoA = N-acetyl-L-alpha-aminoacyl-tRNA + CoA + H(+) (RHEA:82059)

Literature: PMID:29777131
